CARS1 (Homo sapiens): relations recorded in HumanCyc
These relations were computed from reaction records, so a cited paper may support only one of the underlying steps.

CARS1 catalyses a step that follows the step catalysed by CNDP2 [PMID 11347887, 12473676, 19346245]; CTH [PMID 10212249, 11347887, 19261609]; PCYOX1; SLC1A4.
CARS1 catalyses a step that precedes the step catalysed by AK1; AK2 [PMID 5484814, 6182143, 11347887]; AK3; AK4; AK5 [PMID 10215863]; AK7; AK8; AMPD1 [PMID 1429593, 9857047, 11347887]; AMPD2 [PMID 1429593, 7646062, 9857047, 11347887, 15646034]; AMPD3 [PMID 1429593, 9857047, 11347887]; NT5C1A [PMID 8967393, 11133996]; NT5C1B [PMID 11347887, 11690631, 12750059]; NT5C2; NT5C3A; NT5E.